SynGO synapse annotation of Cadm4
GO-CAM causal activity model. Organism: Rattus norvegicus.
Rationale: Figure 4a: SynCAM 4 (CADM4) in enriched in synaptic plasma membrane biochemical fractions prepared from rat forebrain at P9 (as compared to e.g. synaptosomes), similar to SynCAM 1-3. Figure 5, 6: SynCAM 4 does not show homophilic cell adhesive interactions, unlike SynCAM 1-3, but does show heterophilic interactions with SynCAM 3, are demonstrated by cell-cell contact analysis in HEK293 cells. Based on the known transmembrane topology of this protein, "integral component of ... membrane" term was selected.. Experimental description: most assays used brain tissue and cultures from rats: "For affinity chromatography on SynCAM extracellular domains, rat forebrain homogenate was prepared in homogenization buffer" "Electrophysiological analysis was performed in primary hippocampal cultures prepared from embryonic day 18 (E18) to E19 Sprague Dawley rats." "The indicated subcellular fractions were prepared from rat forebrain at P9." antibody: "Antibodies against SynCAM 4 (YU591) were raised in rabbits against the peptide CGGDGHKRKEEFFI, corresponding to the C-terminal sequence of the mouse protein with an N-terminal cysteine for coupling."
Gene products: Cadm4

Annotated activities:
1. activity of Cadm4 [cell fractionation, immunodetection assay, qualitative western immunoblotting: PMID 18003830]
   occurs in: synaptic membrane (part of forebrain) [PMID 18003830]